Autophagic structures in the regulation of MAPK phosphorylation
ATGs. Nuria Martinez-Lopez, et al. Autophagy. 2014 Mar 1;10(3):535-537. PMC4077896, Fig 1

Figure 1. An unconventional function of autophagic structures in the regulation of MAPK phosphorylation. (A) We propose that phagophores and autophagosomes serve as cellular signaling platforms that allow the RAF1-MAP2K-MAPK signaling cascade to dock on the surface to facilitate EGF-induced MAPK phosphorylation. (B) Acute exposure to trehalose that increases LC3-II content and autophagy without interfering with the MTOR pathway increases MAPK phosphorylation. (C) Increasing LC3-II availability by silencing ATG4B, which decreases LC3-II recycling, associates with increased MAPK phosphorylation.

Candidate Homo sapiens genes, from OCR of the figure and alias matching: ATG4B, RAF1, EGF
